RHEA:83031: (3S)-hydroxy-(11Z)-octadecenoyl-CoA + NAD(+) = 3-oxo-(11Z)-octadecenoyl-CoA + NADH + H(+)

Left side:
- (3S)-hydroxy-(11Z)-octadecenoyl-CoA [(3S,11Z)-3-hydroxyoctadecenoyl-CoA(4−)]: CHEBI:232532; formula C39H64N7O18P3S, charge -4; SMILES CCCCCC/C=C\CCCCCCC[C@H](O)CC(=O)SCCNC(=O)CCNC(=O)[C@H](O)C(C)(C)COP(=O)([O-])OP(=O)([O-])OC[C@H]1O[C@@H](n2cnc3c(N)ncnc32)[C@H](O)[C@@H]1OP(=O)([O-])[O-]
- NAD(+) [NAD(1−)]: CHEBI:57540; formula C21H26N7O14P2, charge -1; SMILES NC(=O)c1ccc[n+]([C@@H]2O[C@H](COP(=O)([O-])OP(=O)([O-])OC[C@H]3O[C@@H](n4cnc5c(N)ncnc54)[C@H](O)[C@@H]3O)[C@@H](O)[C@H]2O)c1
Right side:
- 3-oxo-(11Z)-octadecenoyl-CoA [(11Z)-3-oxooctadecenoyl-CoA(4−)]: CHEBI:76555; formula C39H62N7O18P3S, charge -4; SMILES CCCCCC/C=C\CCCCCCCC(=O)CC(=O)SCCNC(=O)CCNC(=O)[C@H](O)C(C)(C)COP(=O)([O-])OP(=O)([O-])OC[C@H]1O[C@@H](n2cnc3c(N)ncnc32)[C@H](O)[C@@H]1OP(=O)([O-])[O-]
- NADH [NADH(2−)]: CHEBI:57945; formula C21H27N7O14P2, charge -2; SMILES NC(=O)C1=CN([C@@H]2O[C@H](COP(=O)([O-])OP(=O)([O-])OC[C@H]3O[C@@H](n4cnc5c(N)ncnc54)[C@H](O)[C@@H]3O)[C@@H](O)[C@H]2O)C=CC1
- H(+) [hydron]: CHEBI:15378; formula H, charge 1; SMILES [H+]
Reaction SMILES (left to right): CCCCCC/C=C\CCCCCCC[C@H](O)CC(=O)SCCNC(=O)CCNC(=O)[C@H](O)C(C)(C)COP(=O)([O-])OP(=O)([O-])OC[C@H]1O[C@@H](N2C=NC3=C2N=CN=C3N)[C@H](O)[C@@H]1OP(=O)([O-])[O-].NC(=O)C1=CC=C[N+]([C@@H]2O[C@H](COP(=O)([O-])OP(=O)([O-])OC[C@H]3O[C@@H](N4C=NC5=C4N=CN=C5N)[C@H](O)[C@@H]3O)[C@@H](O)[C@H]2O)=C1>>CCCCCC/C=C\CCCCCCCC(=O)CC(=O)SCCNC(=O)CCNC(=O)[C@H](O)C(C)(C)COP(=O)([O-])OP(=O)([O-])OC[C@H]1O[C@@H](N2C=NC3=C2N=CN=C3N)[C@H](O)[C@@H]1OP(=O)([O-])[O-].NC(=O)C1=CN([C@@H]2O[C@H](COP(=O)([O-])OP(=O)([O-])OC[C@H]3O[C@@H](N4C=NC5=C4N=CN=C5N)[C@H](O)[C@@H]3O)[C@@H](O)[C@H]2O)C=CC1.[H+]
Status: preliminary, chemically balanced.
Gene Ontology function: GO:0016509 long-chain (3S)-3-hydroxyacyl-CoA dehydrogenase (NAD+) activity
Comment: Inferred from experimental evidence in parent RHEA:52656.
Specific form of: a long-chain (3S)-3-hydroxy fatty acyl-CoA + NAD(+) = a long-chain 3-oxo-fatty acyl-CoA + NADH + H(+) (RHEA:52656)

Enzymes curated in Swiss-Prot (4 proteins, 4 organisms):
- Homo sapiens (Human): HADHA, Trifunctional enzyme subunit alpha, mitochondrial (P40939; physiological direction left-to-right; curator inference; PMID:1550553, PMID:38372965, PMID:8163672, PMID:8651282)
- Mus musculus (Mouse): Hadha, Trifunctional enzyme subunit alpha, mitochondrial (Q8BMS1; physiological direction left-to-right; by similarity)
- Rattus norvegicus (Rat): Hadha, Trifunctional enzyme subunit alpha, mitochondrial (Q64428; physiological direction left-to-right; by similarity)
- Sus scrofa (Pig): HADHA, Trifunctional enzyme subunit alpha, mitochondrial (Q29554; physiological direction left-to-right; by similarity)

Literature: PMID:26474213
